Pathway figure: Comparison of a canonical, cAMP-signaling pathway in the human host cell and in Apicomplexan parasites: (A) Activation/reactivation cycle of a heterotrimeric G-protein in the context of G-protein-coupled receptor (GPCR) signaling: 1
Paper: Druggable Targets in Cyclic Nucleotide Signaling Pathways in Apicomplexan Parasites and Kinetoplastids against Disabling Protozoan Diseases in Humans. Annette Kaiser. Int J Mol Sci. 2019 Jan;20(1):138. PMC6337498, F1

Caption: Comparison of a canonical, cAMP-signaling pathway in the human host cell and in Apicomplexan parasites: (A) Activation/reactivation cycle of a heterotrimeric G-protein in the context of G-protein-coupled receptor (GPCR) signaling: 1. binding of a ligand to the receptor causing a conformational change, 2. GDP bound to the alpha-subunit is exchanged to GTP, 3. dissociation of the alpha-subunit from the Gβγ-dimer and the receptor, 4. Formation of a complex between the G-alpha subunit or the Gβγ-dimer and the effector molecule 5. Activation of a GTPase that hydrolyzes GTP to GDP under the control of a regulator of G-protein signaling, 6. Trimer formation of the different G-protein subunits. (B) Non-canonical cyclic nucleotide signaling pathways in Plasmodium. The exchange protein (EPAC) pathway (left side of the figure): 1. during egress and invasion of merozoites PfACβ triggers cAMP levels fostering the EPAC pathway which in turn leads to phosphorylation of Rap-GDP to Rap-GTP. 2. Rap-GTP activates phospholipase C (PLC) to produce inositol triphosphte (IP3) that binds to the IP3 receptor. 3. Activation of the IP3 receptor leads to a release of calcium ions. Calcium ions bind to calcineurin and activate calcium-dependent protein kinase 1 (CDPK1). Middle part of the figure: besides the EPAC pathway cAMP activates protein kinase A. Right part of the figure: at low potassium concentrations an unknown ligand binds to the SR25 receptor which mediates the signal to a guanylyl cyclase that activates protein kinase G. Protein kinase G (PKG) acts in concert with a stage specific calcium dependent kinase.
